# GLI3 (GLI family zinc finger 3)

Organism: Homo sapiens
Source: OmniPath curated transcription factor targets

Targets, with the resources that list them (12):
- PTCH1 (patched 1): CollecTRI, DoRothEA, ExTRI, GEREDB, HOCOMOCO, KEGG, KEGG-MEDICUS, NTNU.Curated, Pavlidis2021, SIGNOR; PMID 10077605, 15087129, 16571352, 17419683, 19860666, 24276242, 28533268
- PTCH2 (patched 2): CollecTRI, DoRothEA, HOCOMOCO, KEGG, KEGG-MEDICUS, TFactS; PMID 14691458
- HLA-G (major histocompatibility complex, class I, G): CollecTRI, DoRothEA, TRRUST; PMID 23592762
- SMO (smoothened, frizzled class receptor): CollecTRI, DoRothEA, ExTRI, Pavlidis2021, TRRUST; PMID 15072830, 24276242
- REG3A (regenerating family member 3 alpha): KEGG
- HHIP (hedgehog interacting protein): KEGG, KEGG-MEDICUS
- ST13 (ST13 Hsp70 interacting protein): KEGG
- VMP1 (vacuole membrane protein 1): CollecTRI, DoRothEA, ExTRI, TRRUST; PMID 22535956
- TNFRSF10A (TNF receptor superfamily member 10a): CollecTRI, DoRothEA, HTRI, HTRIdb, Pavlidis2021; PMID 20562908
- TAS2R38 (taste 2 receptor member 38): KEGG
- GLI1 (GLI family zinc finger 1): CollecTRI, ExTRI, KEGG, KEGG-MEDICUS, NTNU.Curated, Pavlidis2021, SIGNOR, TFactS; PMID 10075717, 12435627, 14723851, 16571352, 19667090
- FGF8 (fibroblast growth factor 8): CollecTRI, ExTRI, GEREDB, SIGNOR; PMID 12435361, 16922921, 17688467
